protein N-glycosylation (bacterial)

Organisms with evidence: Neisseria gonorrhoeae MS11, Campylobacter jejuni
Source: MetaCyc
The source copy stores no step order; order and directions below are inferred from shared metabolites.

Identifier: PWY-7031
Synonyms: bacterial N-linked protein glycosylation pathway; undecaprenyl diphosphate-linked heptasaccharide biosynthesis
Pathway class: Oligosaccharide Biosynthesis; Protein Glycosylation
Expected taxonomic range: Campylobacter

Reaction steps:
1. tri-trans,hepta-cis-undecaprenyl phosphate + UDP-N,N'-diacetylbacillosamine => N,N'-diacetyl-α-D-bacillosaminyl-diphospho-tri-trans,hepta-cis-undecaprenol + UMP (EC 2.7.8.36; RXN-13269)
   enzyme: N,N'-diacetylbacilliosaminyl-1-phosphate transferase [Neisseria gonorrhoeae], encoded by pglB (A0A1D3IYA7)
   enzyme: N,N'-diacetylbacilliosaminyl-1-phosphate transferase [Campylobacter jejuni], encoded by pglC (Cj1124c); cofactors: Mg2+; located in inner membrane (sensu Gram-negative Bacteria)
2. UDP-N-acetyl-α-D-galactosamine + N,N'-diacetyl-α-D-bacillosaminyl-diphospho-tri-trans,hepta-cis-undecaprenol => N-acetyl-D-galactosaminyl-α-(1→3)-N,N'-diacetyl-α-D-bacillosaminyl-diphospho-tri-trans,hepta-cis-undecaprenol + UDP + H+ (EC 2.4.1.290; RXN-13274)
   enzyme: N,N'-diacetylbacillosaminyl-diphospho-undecaprenol α-1,3-N-acetylgalactosaminyltransferase [Campylobacter jejuni], encoded by pglA (Cj1125c); cofactors: Mg2+
3. UDP-N-acetyl-α-D-galactosamine + N-acetyl-D-galactosaminyl-α-(1→3)-N,N'-diacetyl-α-D-bacillosaminyl-diphospho-tri-trans,hepta-cis-undecaprenol => N-acetyl-D-galactosaminyl-α-(1→4)-N-acetyl-D-galactosaminyl-α-(1→3)-N,N'-diacetyl-α-D-bacillosaminyl-diphospho-tritrans,heptacis-undecaprenol + UDP + H+ (EC 2.4.1.291; RXN-13275)
   enzyme: N-acetylgalactosamine-N,N'-diacetylbacillosaminyl-diphospho-undecaprenol 4-α-N-acetylgalactosaminyltransferase [Campylobacter jejuni], encoded by pglJ (Cj1127c)
4. 3 UDP-N-acetyl-α-D-galactosamine + N-acetyl-D-galactosaminyl-α-(1→4)-N-acetyl-D-galactosaminyl-α-(1→3)-N,N'-diacetyl-α-D-bacillosaminyl-diphospho-tritrans,heptacis-undecaprenol => (N-acetylgalactosaminyl)5-N,N'-diacetylbacillosaminyl-diphospho-tri-trans,hepta-cis-undecaprenol + 3 UDP + 3 H+ (EC 2.4.1.292; RXN-13276)
   enzyme: GalNAc-α-(1→4)-GalNAc-α-(1→3)-diNAcBac-PP-undecaprenol α-1,4-N-acetyl-D-galactosaminyltransferase [Campylobacter jejuni], encoded by pglH (Cj1129c)
5. UDP-α-D-glucose + (N-acetylgalactosaminyl)5-N,N'-diacetylbacillosaminyl-diphospho-tri-trans,hepta-cis-undecaprenol => (N-acetylgalactosaminyl)2-(glucosyl)-(N-acetylgalactosaminyl)3- N,N'-diacetylbacillosaminyl-diphospho-tri-trans,hepta-cis-undecaprenol + UDP + H+ (EC 2.4.1.293; RXN-13277)
   enzyme: GalNAc5-diNAcBac-PP-undecaprenol β-1,3-glucosyltransferase [Campylobacter jejuni], encoded by pglI (Cj1128c)
6. ATP + (N-acetylgalactosaminyl)2-(glucosyl)-(N-acetylgalactosaminyl)3- N,N'-diacetylbacillosaminyl-diphospho-tri-trans,hepta-cis-undecaprenol + H2O => ADP + phosphate + (N-acetylgalactosaminyl)2-(glucosyl)-(N-acetylgalactosaminyl)3- N,N'-diacetylbacillosaminyl-diphospho-tri-trans,hepta-cis-undecaprenol [out] + H+ (EC 7.5.2.-; TRANS-RXN-447)
   enzyme: ABC-type undecaprenyldiphosphate-linked heptasaccharide flippase, gene not recorded
7. (N-acetylgalactosaminyl)2-(glucosyl)-(N-acetylgalactosaminyl)3- N,N'-diacetylbacillosaminyl-diphospho-tri-trans,hepta-cis-undecaprenol + a [protein]-L-asparagine => a [protein]-N4-heptasaccharide-L-asparagine + tri-trans,hepta-cis-undecaprenyl diphosphate + H+ (EC 2.4.99.19; RXN-13280)
   enzyme: undecaprenyl-diphosphooligosaccharide--protein glycotransferase [Campylobacter jejuni], encoded by pglB (Cj1126c)
   follows step 5

Genes (6): pglB, pglC, pglA, pglJ, pglH, pglI
